Type: chemical
Organism: Homo sapiens

Targets:
[this chemical] up-regulates the activity of DRD2 by chemical activation. PMID 22025698

Regulator: 5-{3-[4-(2,3-Dichlorophenyl)piperidin-1-yl]propoxy}-1,3-benzothiazole
Identifier: CID:56599142